# hypothetical protein (PA4012)

Organism: Pseudomonas aeruginosa PAO1
Location: Cytoplasmic
General function: proteolysis
Specific function: ATP-dependent peptidase activity